RHEA:78355: a 1,2-diacyl-sn-glycero-3-phospho-L-serine + N-(acetyl)-sphing-4-enine = a 2-acyl-sn-glycero-3-phospho-L-serine + 1-O-acyl-N-(acetyl)-sphing-4-enine

Left side:
- a 1,2-diacyl-sn-glycero-3-phospho-L-serine [3-sn-phosphatidyl-L-serine(1−)]: CHEBI:57262; formula C8H11NO10PR2, charge -1; SMILES *C(=O)OC[C@H](COP(=O)([O-])OC[C@H]([NH3+])C(=O)[O-])OC(*)=O
- N-(acetyl)-sphing-4-enine [N-acetylsphingosine]: CHEBI:46979; formula C20H39NO3, charge 0; SMILES CCCCCCCCCCCCC/C=C/[C@@H](O)[C@H](CO)NC(C)=O
Right side:
- a 2-acyl-sn-glycero-3-phospho-L-serine [2-acyl-sn-glycero-3-phosphoserine(1−)]: CHEBI:65214; formula C7H12NO9PR, charge -1; SMILES *C(=O)O[C@H](CO)COP(=O)([O-])OC[C@H]([NH3+])C(=O)[O-]
- 1-O-acyl-N-(acetyl)-sphing-4-enine [1-O-acyl-N-acetylsphingosine]: CHEBI:84483; formula C21H38NO4R, charge 0; SMILES *C(=O)OC[C@H](NC(C)=O)[C@H](O)/C=C/CCCCCCCCCCCCC
Reaction SMILES (left to right): *C(=O)OC[C@H](COP(=O)([O-])OC[C@H]([NH3+])C(=O)[O-])OC(*)=O.CCCCCCCCCCCCC/C=C/[C@@H](O)[C@H](CO)NC(C)=O>>*C(=O)O[C@H](CO)COP(=O)([O-])OC[C@H]([NH3+])C(=O)[O-].*C(=O)OC[C@H](NC(C)=O)[C@H](O)/C=C/CCCCCCCCCCCCC
Status: approved, chemically balanced.
General form of 1 reaction(s):
- 1-octadecanoyl-2-(9Z-octadecenoyl)-sn-glycero-3-phospho-L-serine + N-(acetyl)-sphing-4-enine = 1-octadecanoyl-N-(acetyl)-sphing-4-enine + 2-(9Z-octadecenoyl)-sn-glycero-3-phospho-L-serine (RHEA:57140)

Enzymes curated in Swiss-Prot (5 proteins, 5 organisms):
- Homo sapiens (Human): PLA2G15, Lysosomal phospholipase A and acyltransferase (Q8NCC3; physiological direction left-to-right; experimental; PMID:29724779)
- Bos taurus (Bovine): PLA2G15, Lysosomal phospholipase A and acyltransferase (Q8WMP9; physiological direction left-to-right; by similarity)
- Canis lupus familiaris (Dog) (Canis familiaris): PLA2G15, Lysosomal phospholipase A and acyltransferase (Q6XPZ3; physiological direction left-to-right; by similarity)
- Mus musculus (Mouse): Pla2g15, Lysosomal phospholipase A and acyltransferase (Q8VEB4; physiological direction left-to-right; by similarity)
- Rattus norvegicus (Rat): Pla2g15, Lysosomal phospholipase A and acyltransferase (Q675A5; physiological direction left-to-right; by similarity)

Literature: PMID:29724779
